# Erlotinib Action Pathway (SMP0000472, PW000251)

Organism: Homo sapiens
Category: Metabolite Pathway / Drug Action

## Description
Erlotinib is an anti-EGFR drug used in the treatment of some cancers. EGFR is linked multiple signalling pathways involved in tumour growth and angiogenesis such as the Ras/Raf pathway and the PI3K/Akt pathways. These pathways ultimately lead to the activation of transcription factors such as Jun, Fos, and Myc, as well as cyclin D1, which stimulates cell growth and mitosis. Uncontrolled cell growth and mitosis leads to cancer. Erlotinib acts as an anticancer drug by binding to the intracellular tyrosine kinase domain of the EGFR and blocking its activity. This in turn inhibits downstream signalling and prevents tumour growth.

## Steps
1. Erlotinib [Cell Membrane] + Water [Cytoplasm] + Adenosine triphosphate [Cytoplasm] <=> Erlotinib [Cell Membrane] + Phosphate [Cytoplasm] + Adenosine diphosphate [Cytoplasm]; catalyst: ATP-binding cassette sub-family G member 2 (ABCG2) in Cell Membrane, Multidrug resistance protein 1 (ABCB1) in Cell Membrane; EC 3.6.3.44

## Regulation
Inhibition (-): Epidermal growth factor receptor (EGFR) [Cytosol]; Erlotinib [Cytosol]; Erlotinib Inhibition of Epidermal growth factor receptor

## Linked pathways
Erlotinib Inhibition of Epidermal growth factor receptor

## Proteins
Epidermal growth factor receptor (EGFR, P00533); ATP-binding cassette sub-family G member 2 (ABCG2, Q9UNQ0); Multidrug resistance protein 1 (ABCB1, P08183)

## Metabolites
Adenosine diphosphate; Adenosine triphosphate; Erlotinib; Phosphate; Water

## References
PMID 20127143, PMID 20130423, PMID 9103388, PMID 11161793, PMID 3138233, PMID 15618713, PMID 2876781, PMID 1967175, PMID 12958161, PMID 15670731, PMID 15769853